Type: protein
Organism: Homo sapiens

Curated causal relations that act on it:
- CDK1 (Cyclin-dependent kinase 1) up-regulates the activity of [this protein] by phosphorylation.
  Evidence (PMID 27030811; Homo sapiens): On the other hand, CDK1 enhances [this protein] activity to stabilize CCNB1 during the G2/M phase. Phosphorylation of [this protein] by CDK1 enhances its activity in deubiquitinating CCNB1.
- FLT3 (Receptor-type tyrosine-protein kinase FLT3) increases the expression of [this protein] by transcriptional regulation (indirect).
  Evidence (PMID 26049753; Homo sapiens): [this protein] deubiquitinase was overexpressed in FLT3-ITD positive AML CD34+ cells.[this protein] expression was regulated by c-MYC and contributed to c-MYC mediated reduction in SIRT1 polyubiquitination and degradation. [this protein] directly interacted with and removing polyubiquitin chains from SIRT1 to increase SIRT1 protein stabilization and expression. These results support a role for [this protein] in MYC-mediated increase in SIRT1 protein stabilization, and indicate that FLT3-ITD, c-MYC and [this protein] form an oncogenic network that enhances SIRT1 expression and activity in leukemic cells.
- MYC (Myc proto-oncogene protein) increases the expression of [this protein] by transcriptional regulation (indirect).
  Evidence (PMID 26049753; Homo sapiens): [this protein] expression was regulated by c-MYC and contributed to c-MYC mediated reduction in SIRT1 polyubiquitination and degradation. [this protein] directly interacted with and removing polyubiquitin chains from SIRT1 to increase SIRT1 protein stabilization and expression. These results support a role for [this protein] in MYC-mediated increase in SIRT1 protein stabilization, and indicate that FLT3-ITD, c-MYC and [this protein] form an oncogenic network that enhances SIRT1 expression and activity in leukemic cells.

Regulated entity: USP22
Identifier: Q9UPT9
Protein name: Ubiquitin carboxyl-terminal hydrolase 22